CTP biosynthesis via de novo pathway in Cyanothece sp. (strain PCC 7425 / ATCC 29141)

Class: Pyrimidine metabolism

Sub-pathway: CTP from UDP
Step 2 of 2: CTP synthase, gene pyrG (Cyan7425_1387), UniProt B8HNM9, EC 6.3.4.2
  UTP + L-glutamine + ATP + H2O = CTP + L-glutamate + ADP + phosphate + 2 H(+) [RHEA:26426]
  L-glutamine + H2O = L-glutamate + NH4(+) [RHEA:15889]
  UTP + NH4(+) + ATP = CTP + ADP + phosphate + 2 H(+) [RHEA:16597]
  Regulation: Allosterically activated by GTP, when glutamine is the substrate; GTP has no effect on the reaction when ammonia is the substrate. The allosteric effector GTP functions by stabilizing the protein conformation that binds the tetrahedral intermediate(s) formed during glutamine hydrolysis. Inhibited by the product CTP, via allosteric rather than competitive inhibition.
  Function: Catalyzes the ATP-dependent amination of UTP to CTP with either L-glutamine or ammonia as the source of nitrogen. Regulates intracellular CTP levels through interactions with the four ribonucleotide triphosphates.
  Evidence for the pathway: by sequence model
